Pathway figure: New Insights on the Genetics of Pheochromocytoma and Paraganglioma and Its Clinical Implications
Paper: New Insights on the Genetics of Pheochromocytoma and Paraganglioma and Its Clinical Implications. Sakshi Jhawar, et al. Cancers (Basel). 2022 Feb;14(3):594. PMC8833412, F1
Candidate Homo sapiens genes, from OCR of the figure and alias matching: MDH2, CS, FH, IDH1, IDH2, SDHA, SDHD, SDHAF2, SDHB, SDHC, DLST, EGLN1, EGLN2, VHL, FGFR1, MERTK, RET, EIF4E, TMEM127, NF1, HRAS, MAX, MAML3, APAF1, CSDE1
Candidate Mus musculus genes, from OCR of the figure and alias matching: Mdh2, Cs, fh, Idh1, Idh2, Sdha, Sdhd, Sdhaf2, Sdhb, Sdhc, Dlst, Egln1, Egln2, Vhl, Fgfr1, Mertk, Ret, Eif4e, Tmem127, Nf1, ras, Myc, Max, Maml3, Apaf1, Csde1

Caption: Genetics and molecular pathways for pheochromocytoma and paraganglioma. The genes are classified into three clusters. Cluster I involves mutations in the pseudohypoxic pathway (SDHx, FH, MDH2, HIF2, PHD, VHL and EPAS). Cluster II involves mutations in the kinase signaling group (RET, NF1, TMEM127, MAX and HRAS). Lastly, cluster III includes mutations in the Wnt signaling group (CSDE1 and UBTF fusion at MAML3). The new genes discovered (SUCLG2, SLC25A11, DLST, MAPK, MET, MERTK, FGFR1) have been depicted as well. ↑ depicts accumulation of substrate. Adapted from ref. [].
